Regulon: MalR regulon
Species: Sphingopyxis alaskensis RB2256
Database: RegPrecise 3
Biological process: Maltose utilization
Effector: Maltose
Regulator family: LacI
Regulator locus tag: Sala_0597
Regulog: MalR - Sphingomonadales
Regulator type: Transcription factor
Size: 6 genes in 2 operons
Method: comparative genomics reconstruction; positions are relative to the first gene's start codon

Regulated operons:
Operon malT
  Site: CCACGTATTCGTATACGCAA at -106 (score 5.5)
  malT (Sala_0596): Predicted maltose transporter MalT
Operon omp(Mal)-thl-malY-malZ-malX
  Site: GATTCGATGCGTATACGTAT at -249 (score 4.2)
  omp(Mal) (Sala_0181): Predicted maltose-specific TonB-dependent receptor
  thl (Sala_0182): tryptophan halogenase, putative
  malY (Sala_0183): Maltodextrin glucosidase (EC 3.2.1.20)
  malZ (Sala_0184): Maltodextrin glucosidase (EC 3.2.1.20)
  malX (Sala_0185): Maltodextrin glucosidase (EC 3.2.1.20)
